# Anulavirus coat protein
KEGG ortholog K27009
Symbol: s3gp2
